Relations of Homo sapiens 6-amino-2-oxohexanoic acid in Recon X, through Pathway Commons
These relations were computed from reaction records, so a cited paper may support only one of the underlying steps.

6-amino-2-oxohexanoic acid is produced from L-lysinium(1+) [PMID 6811962, 10485319, 10772957].
6-amino-2-oxohexanoic acid is used to produce 1-piperideine-2-carboxylate [PMID 10485319, 10772957].